A lipid-related gene of Rattus norvegicus (LIPID MAPS Proteome Database).

Function: Plays a role of stimulator of transcription factors and nuclear receptors activities. Activates transcritional activity of estrogen receptor alpha, nuclear respiratory factor 1 (NRF1) and glucocorticoid receptor in the presence of glucocorticoids. May play a role in constitutive non-adrenergic-mediated mitochondrial biogenesis as suggested by increased basal oxygen consumption and mitochondrial number when overexpressed. May be part of the pathways regulating the elevation of gluconeogenesis, beta- oxidation of fatty acids and ketogenesis during fasting. Stimulates SREBP-mediated lipogenic gene expression in the liver. Induces energy expenditure and antagonizes obesity when overexpressed. Induces also the expression of mitochondrial genes involved in oxidative metabolism. Induces the expression of PERM1 in the skeletal muscle in an ESRRA-dependent manner
Induction: Induced by combination of forskolin and dexamethasone in primary hepatocytes.
Similarity: Contains 1 RRM (RNA recognition motif) domain
Subcellular Location: Nucleus .
Subunit: Interacts with estrogen receptor alpha/ESR1. Interacts with Sterol regulatory binding transcription factor 1/SREBF1, PPAR-alpha/PPARA, thyroid hormone receptor beta/THRB and host cell factor/HCFC1. Interacts with Estrogen-related receptor gamma/ESRRG and alpha/ESRRA. Interacts with PRDM16 (By similarity)
Tissue Specificity: Ubiquitous with higher expression in heart, brown adipose tissue
Reactome pathways: Fatty acid, triacylglycerol, and ketone body metabolism; Metabolism; Metabolism of lipids and lipoproteins; Mitochondrial biogenesis; Organelle biogenesis and maintenance; PPARA activates gene expression; Regulation of lipid metabolism by Peroxisome proliferator-activated receptor alpha (PPARalpha); Transcriptional activation of mitochondrial biogenesis
GO function: AF-2 domain binding (ISS); ligand-dependent nuclear receptor transcription coactivator activity (ISS); nucleotide binding (IEA); receptor activator activity (IEA); RNA binding (IEA); RNA polymerase II transcription cofactor activity (IEA)
GO process: actin filament organization (IEA); bone trabecula formation (IEA); cellular response to reactive oxygen species (IEA); intracellular estrogen receptor signaling pathway (ISS); negative regulation of transcription, DNA-templated (IEA); ossification (IEA); positive regulation of alkaline phosphatase activity (IEA); positive regulation of bone resorption (IEA); positive regulation of osteoclast differentiation (IEA); positive regulation of phosphorylation (IEA); positive regulation of transcription from RNA polymerase II promoter (ISS); regulation of transcription, DNA-templated (ISS); response to cAMP (IEP); response to glucocorticoid (IEP); transcription from mitochondrial promoter (IEA)
GO component: mediator complex (IEA); mitochondrion (IEA); nucleus (ISS)
Domains: Nucleotide-binding alpha-beta plait domain; RNA recognition motif domain

This is Ppargc1b, peroxisome proliferator-activated receptor gamma, coactivator 1 beta (Rattus norvegicus).